L-serine biosynthesis in Bacteroides thetaiotaomicron (strain ATCC 29148 / DSM 2079 / JCM 5827 / CCUG 10774 / NCTC 10582 / VPI-5482 / E50)

Class: Amino-acid biosynthesis

Sub-pathway: L-serine from 3-phospho-D-glycerate
Step 2 of 3: Phosphoserine aminotransferase, gene serC (BT_1153), UniProt Q8A8L4, EC 2.6.1.52
  O-phospho-L-serine + 2-oxoglutarate = 3-phosphooxypyruvate + L-glutamate [RHEA:14329]
  4-(phosphooxy)-L-threonine + 2-oxoglutarate = (R)-3-hydroxy-2-oxo-4-phosphooxybutanoate + L-glutamate [RHEA:16573]
  Cofactors: pyridoxal 5'-phosphate
  Location: Cytoplasm
  Evidence for the pathway: by sequence model
